Caption: The glutathione pathway in Saccharomyces cerevisiae. The synthesis of glutathione (GSH) is a two-step process catalyzed by the enzyme γ-glutamylcysteine synthetase (GSH1) and glutathione synthetase (GSH2) in the cytoplasm. GSH plays a crucial role in the protection of macromolecules from stressors, especially oxidants. The reduced form (GSH) directly scavenges diverse oxidants and xenobiotics via the action of glutathione peroxidase (GPX1-3) and glutathione S-transferase (GST) and becomes oxidized (GSSH). Regeneration of oxidized GSSG to reduced GSH is catalyzed by glutathione reductase (GLR1) (requires NADPH).
Paper: The Role of the Glutathione System in Stress Adaptation, Morphogenesis and Virulence of Pathogenic Fungi. Tanaporn Wangsanut, et al. Int J Mol Sci. 2022 Sep;23(18):10645. PMC9500636, F1
Pathway figure: The Glutathione System in Stress Adaptation, Morphogenesis and Virulence of Pathogenic Fungi
